Mycobacterial mechanism of MAPK pathway control during C
The Caenorhabditis elegans p38 MAPK Gene plays a key role in protection from mycobacteria. Thushara Galbadage, et al. Microbiologyopen. 2016 Jun;5(3):436-452. PMC4905996, F7

Mycobacterial mechanism of MAPK pathway control during C. elegans infection. (A) When C. elegans is infected with mycobacteria, the p38 MAPK pathway (PMK‐1) is activated, leading to an innate immune response through downstream regulators, including the NRF‐like regulator SKN‐1, that increase pathogen resistance. The MAPK phosphatase, VHP‐1, inhibits activation of MAPK, but is inactivated when foreign organisms are recognized, allowing MAPK‐mediated protection. (B) In contrast to nonpathogenic mycobacteria (M. smegmatis), pathogenic mycobacteria (M. marinum) may inhibit activation of MAPK through the MAPK phosphatase VHP‐1, allowing colonization and pathogenesis.

Automatic matches of the figure's words to Caenorhabditis elegans gene names (unchecked): nsy-1, sek-1, skn-1, vhp-1, pmk-1
